Subunit: IFNGR1
Organism: Homo sapiens

Complexes listed under this subunit:
IFNG x2, IFNGR1 x2, IFNGR2 x2 [PDB; PDB:6e3l, PDB:6e3k]
Type_II_IFNR: IFNG x2, IFNGR1 x3 [CellPhoneDB, PDB; PDB:1fyh, PDB:1fg9]
IFNGR2/INFGR1: IFNGR1, IFNGR2 [CellChatDB, Cellinker, Guide2Pharma, ICELLNET, SIGNOR, SPIKE; PMID 15032600]